Mechanism of PP suppressing NLRP3 inflammasome by targeting CK1A–Beta-catenin–NFKB–NRF2–mitochondrial OXPHOS pathways during bacterial infection
Suppression of NLRP3 inflammasome by a small molecule targeting CK1α–β-catenin–NF-κB and CK1α–NRF2–mitochondrial OXPHOS pathways during mycobacterial infection. Qing Guan, et al. Front Immunol. 2025;16(NA). PMC11906677, F7

The mechanism of PP suppressing NLRP3 inflammasome by targeting CK1α–β-catenin–NF-κB–NRF2–mitochondrial OXPHOS pathways during bacterial infection. M.tb could induce NLRP3–ASC–Casp-1 inflammasome activation and GSDMD–IL-1β inflammatory pyroptosis through suppressing casein kinase 1A1 (CK1α)–β-catenin/NF-κB signaling pathway and CK1α–NRF2–mitochondrial oxidative phosphorylation (OXPHOS) pathway. PP could suppress this effect by targeting CK1α

Text mining of the figure suggests these Homo sapiens genes: CTNNB1, GSDMD, NLRP3
